C1orf87: innate immunity interactions
Curated in InnateDB. Organism: Homo sapiens.

APP physically associates with C1orf87 (physical association). protein array, PMID 21832049